Crp regulon (part 2 of 2)
Citrobacter koseri ATCC BAA-895, RegPrecise 3

Biological process: Carbon catabolism
Effector: Cyclic 3',5'-AMP
Regulator family: CRP
Regulator locus tag: CKO_04777
Regulog: Crp - Enterobacteriales
Regulator type: Transcription factor
Regulation mode: activator (repressor)
Size: 367 genes in 204 operons
Method: comparative genomics reconstruction; positions are relative to the first gene's start codon

Regulated operons:
- rhaT. Site: ATATGTGAGCCAAATCACCCGT at -148 (score 4.1). Genes: rhaT (CKO_03094): L-rhamnose-proton symport.
- rnk. Site: GAATGTGAGCTAAATCACTTCA at -141 (score 3.9). Genes: rnk (CKO_02549): Regulator of nucleoside diphosphate kinase.
- sdaC. Site: ATTTGGGATCGCGATCACTGAT at -176 (score 4.1). Genes: sdaC (CKO_04152): Serine transporter.
- setB. Site: AATTTAGAGATAAAGCACACTT at -212 (score 3.7). Genes: setB (CKO_00612): Sugar efflux transporter B.
- sodA. Site: ACGGGTGATTTGGCTCACATAT at -150 (score 4.4). Genes: sodA (CKO_03093): Manganese superoxide dismutase (EC 1.15.1.1).
- srlA-srlE-srlB-srlD-srlM-srlR-srlQ. Site: TTTTGAGATCAAAATAACACTT at -93 (score 4.3). Genes: srlA (CKO_04056): PTS system, glucitol/sorbitol-specific IIC component (EC 2.7.1.69); srlE (CKO_04057): PTS system, glucitol/sorbitol-specific IIB component and second of two IIC components (EC 2.7.1.69); srlB (CKO_04058): PTS system, glucitol/sorbitol-specific IIA component (EC 2.7.1.69); srlD (CKO_04059): Sorbitol-6-phosphate 2-dehydrogenase (EC 1.1.1.140); srlM (CKO_04060): DNA-binding transcriptional activator of glucitol operon; srlR (CKO_04061): Transcriptional repressor for glucitol operon, DeoR family; srlQ (CKO_04062): Glucitol operon SrlQ protein.
- CKO_00488. Sites: ATCTGTGATCATATTCACAAAG at -192 (score 4.6); ATATGTGATAGCGCTATCAAAA at -143 (score 4.5). Genes: CKO_00488: LacI-family transcriptional regulator.
- tdcA-tdcB-tdcC-tdcD-tdcE-yhaR-tdcG. Sites: ATATGTTATCGCCATAAAATAT at -225 (score 4.3); TTTTTTGACAAAAATCATGATA at -187 (score 3.9); ATTTGTGAGTAGTCGCACATAA at -82 (score 4.6). Genes: tdcA (CKO_04518): Threonine catabolic operon transcriptional activator TdcA; tdcB (CKO_04517): Threonine dehydratase, catabolic (EC 4.3.1.19); tdcC (CKO_04516): L-threonine/L-serine permease; tdcD (CKO_04515): Propionate kinase (EC 2.7.2.15) / Acetate kinase (EC 2.7.2.1); tdcE (CKO_04514): 2-ketobutyrate formate-lyase (EC 2.3.1.-) / Pyruvate formate-lyase (EC 2.3.1.54); yhaR (CKO_04513): Hypothetical protein TdcF in cluster with anaerobic degradation of L-threonine to propionate; tdcG (CKO_04512): Predicted L-serine dehydratase (EC 4.3.1.17) TdcG.
- tesB. Site: AAGTGTGGCATATCTCACTTAT at -135 (score 3.9). Genes: tesB (CKO_02706): Acyl-CoA thioesterase II (EC 3.1.2.-).
- thrA-thrB-thrC. Site: GAATGTGATCAAATTAAAAATT at -249 (score 4.1). Genes: thrA (CKO_03385): Aspartokinase (EC 2.7.2.4) / Homoserine dehydrogenase (EC 1.1.1.3); thrB (CKO_03384): Homoserine kinase (EC 2.7.1.39); thrC (CKO_03383): Threonine synthase (EC 4.2.3.1).
- treB-treC. Site: ATTTGTGATCTTCGCTGCGTTT at -156 (score 3.8). Genes: treB (CKO_03571): PTS system, trehalose-specific IIB component (EC 2.7.1.69) / PTS system, trehalose-specific IIC component (EC 2.7.1.69); treC (CKO_03572): Trehalose-6-phosphate hydrolase (EC 3.2.1.93).
- tsx. Site: ATCTGTGAAACAAGACATATTT at -131 (score 3.7). Genes: tsx (CKO_02750): Nucleoside-specific channel-forming protein Tsx precursor.
- udp. Sites: TTATGTGATGTAAATCACTATT at -143 (score 5.2); CATGGTGATGAGCGTCACGAAA at -91 (score 3.9). Genes: udp (CKO_00173): Uridine phosphorylase (EC 2.4.2.3).
- uxaC-uxaA. Sites: AAAGGTGAGTGACATCACAAAT at -169 (score 4.6); TTTATTGATCCAACTCACGAAA at -47 (score 4.3). Genes: uxaC (CKO_04494): Uronate isomerase (EC 5.3.1.12); uxaA (CKO_04493): Altronate hydrolase (EC 4.2.1.7).
- uxuA. Site: GATTGTGAGCTGGATCAATCAA at -115 (score 3.9). Genes: uxuA (CKO_00609): Mannonate dehydratase (EC 4.2.1.8).
- xylA-xylB. Sites: AATTATGACCGAGATCGTACTT at -214 (score 4.1); TTTTGCGAGGCGGCGCACACTT at -122 (score 4.2). Genes: xylA (CKO_05021): Xylose isomerase (EC 5.3.1.5); xylB (CKO_05020): Xylulose kinase (EC 2.7.1.17).
- xylF-xylG-xylH-CKO_05025-xylR. Sites: AAGTGTGCGCCGCCTCGCAAAA at -254 (score 4.1); AAGTACGATCTCGGTCATAATT at -162 (score 3.8). Genes: xylF (CKO_05022): Xylose ABC transporter, periplasmic xylose-binding protein XylF; xylG (CKO_05023): D-xylose transport ATP-binding protein XylG; xylH (CKO_05024): Xylose ABC transporter, permease protein XylH; CKO_05025: hypothetical protein; xylR (CKO_05026): Xylose activator XylR (AraC family).
- cdaR. Site: TTCTGTGAGGCCTCCCACAACT at -57 (score 3.7). Genes: cdaR (CKO_03205): carbohydrate diacid regulator.
- yahN. Site: ATTTGTGATCTTTCTCTCACCC at -78 (score 4.2). Genes: yahN (CKO_02833): putative transport protein.
- ybaY. Site: ATAAGTGAGATATGCCACACTT at -102 (score 4). Genes: ybaY (CKO_02705): Glycoprotein-polysaccharide metabolism.
- ybeD-lipB. Site: AAGTGTGATTTCCATCCCCATA at -91 (score 4.4). Genes: ybeD (CKO_02527): hypothetical protein; lipB (CKO_02528): Octanoate-[acyl-carrier-protein]-protein-N-octanoyltransferase.
- ybhP-ybhO-ybhN. Site: TTTTGTGACGACGACTACACTA at -56 (score 4). Genes: ybhP (CKO_02337): hypothetical protein; ybhO (CKO_02338): Cardiolipin synthetase (EC 2.7.8.-); ybhN (CKO_02339): hypothetical protein.
- ybhQ. Site: TAGTGTAGTCGTCGTCACAAAA at -153 (score 3.8). Genes: ybhQ (CKO_02336): putative inner membrane protein.
- ybiH-ybhG-ybhF-ybhS-ybhR. Site: TTTTGTGACATACCGCATAAAT at -124 (score 4.5). Genes: ybiH (CKO_02331): putative transcriptional regulator; ybhG (CKO_02332): hypothetical protein; ybhF (CKO_02333): ABC transporter-related protein; ybhS (CKO_02334): ABC-2 type transporter; ybhR (CKO_02335): ABC-2 type transporter.
- ybiS. Sites: ATATGTGACAAACCGCTTATTA at -202 (score 3.8); AAATGTGATTTCGTACACATCT at -116 (score 4.7). Genes: ybiS (CKO_02299): hypothetical protein.
- ybiT. Site: AGATGTGTACGAAATCACATTT at -148 (score 4.4). Genes: ybiT (CKO_02298): ABC transporter ATP-binding protein.
- ycaD. Site: AAATTTGAACTTCCTCACGGTT at -29 (score 4.2). Genes: ycaD (CKO_02171): Hypothetical MFS-type transporter protein ycaD.
- ycdZ. Site: AAATGTGTGCGTGATCTCATTC at -40 (score 3.9). Genes: ycdZ (CKO_02033): hypothetical protein.
- ycfQ. Site: AGATGTGATCCAGGTCACACGT at -227 (score 4.4). Genes: ycfQ (CKO_01943): hypothetical protein.
- ycfR. Sites: TATAATGATCGTTATAAAAAAA at -113 (score 3.8); ACGTGTGACCTGGATCACATCT at -86 (score 4.5). Genes: ycfR (CKO_01942): hypothetical protein.
- ychE. Site: TTGCGTGATCCAGATCAAATTT at -167 (score 5). Genes: ychE (CKO_01319): putative channel protein.
- ychH. Site: AATTGTGATCGCCCACGCACTC at -104 (score 4.1). Genes: ychH (CKO_01260): membrane protein.
- ydcH. Site: AAACTCGATCCCGTTCGCATTA at -96 (score 4). Genes: ydcH (CKO_01463): hypothetical protein.
- ydcI. Site: TTTTGCTATCAGGTTATCAAAA at -71 (score 3.6). Genes: ydcI (CKO_01457): putative transcriptional regulators, LysR family.
- ydcL. Site: ATTTGTGCTGGCGATACCATTT at -96 (score 4.1). Genes: ydcL (CKO_01468): hypothetical protein.
- sotB. Site: TAATGAGACATACATCACAAAA at -94 (score 4.8). Genes: sotB (CKO_01548): Probable sugar efflux transporter.
- ydgD. Site: TTATCTGATTTTACTCCCACTT at -95 (score 4). Genes: ydgD (CKO_01604): hypothetical protein.
- ydhP. Site: TTTTGTGATTGATGTCATGCTT at -71 (score 4.4). Genes: ydhP (CKO_01669): hypothetical protein.
- tcyP. Site: ATATAAGAGGTCGGTCACAGTT at -90 (score 3.7). Genes: tcyP (CKO_01755): L-cystine uptake protein TcyP.
- msrB-b1777. Site: AAACGTGATTCCGATCACGATT at -107 (score 4.9). Genes: msrB (CKO_01799): methionine sulfoxide reductase B; b1777 (CKO_01798): conserved hypothetical protein.
- yeaQ. Site: AAAAGTGACATTTATCACAAAT at -97 (score 4.9). Genes: yeaQ (CKO_01818): Transglycosylase associated protein.
- yegH. Site: AATTGTGACAACTGTCATATAA at -42 (score 4.5). Genes: yegH (CKO_00719): putative membrane protein.
- yfeO. Site: AATATCGATCTGCATCACATAA at -134 (score 4.4). Genes: yfeO (CKO_00411): Chloride channel protein.
- yfeR. Site: AAAATTGATTTATTGCATCTAT at -37 (score 3.6). Genes: yfeR (CKO_00385): transcriptional regulator, LysR family.
- yffB-dapE. Site: TTATGTGACTTACTGCAATATT at -276 (score 4). Genes: yffB (CKO_00317): FIG138056: a glutathione-dependent thiol reductase; dapE (CKO_00316): N-succinyl-L,L-diaminopimelate desuccinylase (EC 3.5.1.18).
- raiA. Site: TAATGTGATTTAAATCACGCTT at -40 (score 5.2). Genes: raiA (CKO_03918): stationary phase translation inhibitor and ribosome stability factor.
- grcA. Site: TTTGTTGATTTAAATCAAAGAA at -127 (score 4). Genes: grcA (CKO_00205): Autonomous glycyl radical cofactor.
- yhaO-yhaM. Site: TGTTGTGATCTGCTTCAAGAAT at -180 (score 4.7). Genes: yhaO (CKO_04511): hypothetical protein; yhaM (CKO_04510): hypothetical protein.
- elbB-mtgA. Sites: TTTTGTTACATGAATCAGTTAA at -92 (score 3.7); ATGTGTGAAGCGCAGCATTTTA at -70 (score 3.6). Genes: elbB (CKO_04612): sigma cross-reacting protein 27A (SCRP-27A); mtgA (CKO_04611): monofunctional biosynthetic peptidoglycan transglycosylase.
- yhcN. Site: TTTTGTGATGAGGGTCACGAAA at -60 (score 5). Genes: yhcN (CKO_04644): hypothetical protein.
- yhcR. Site: AAAAGTGATTTAGATCACATAT at -168 (score 5.4). Genes: yhcR (CKO_04650): hypothetical protein.
- yhjE. Sites: TTGTGTGAAGCATTTCATAGAC at -155 (score 4); TTATTTGAGCGAAATCCCGCTT at -94 (score 3.7). Genes: yhjE (CKO_04963): Inner membrane metabolite transport protein YhjE.
- yiaK-yiaL-CKO_05035-yiaO-lyxK-sgbH-sgbU-sgbE. Site: AAGTGTGTTTCAGTTCACGATC at -177 (score 4.1). Genes: yiaK (CKO_05033): 3-dehydro-L-gulonate 2-dehydrogenase (EC 1.1.1.130); yiaL (CKO_05034): Protein YiaL; CKO_05035: Putative chemotaxis protein, resembles cheA; yiaO (CKO_05036): 2,3-diketo-L-gulonate-binding periplasmic protein yiaO precursor; lyxK (CKO_05037): L-xylulose/3-keto-L-gulonate kinase (EC 2.7.1.-); sgbH (CKO_05039): 3-keto-L-gulonate 6-phosphate decarboxylase; sgbU (CKO_05040): putative 3-hexulose-6-phosphate isomerase; sgbE (CKO_05041): L-ribulose-5-phosphate 4-epimerase.
- yicG. Site: AATCGTGATATTACGCACAAAT at -58 (score 4.7). Genes: yicG (CKO_05103): Putative inner membrane protein.
- yidA. Site: TTTTTTGAGCGGAATCGCGTTA at -56 (score 4.1). Genes: yidA (CKO_00044): Phosphatase YidA.
- yihV-yihW. Site: AAAATTGACAGCCGTCACTTTT at -70 (score 3.6). Genes: yihV (CKO_03130): Fructokinase (EC 2.7.1.4); Sugar kinase YihV; yihW (CKO_03129): DeoR-type transcriptional regulator YihW.
- yjcB. Site: TATTGTGATATAGTTCACAAAA at -150 (score 5.7). Genes: yjcB (CKO_03830): hypothetical protein.
- yjfP. Sites: AATTGTTATCTCTCACGCGATT at -136 (score 3.9); AAGCGTAATCCACTTCTCAACA at -94 (score 3.6). Genes: yjfP (CKO_03647): putative hydrolase.
- cstA2-yjiX-yjiA. Site: ATTAGTGATCTCAATCACATAA at -228 (score 5.2). Genes: cstA2 (CKO_03443): Carbon starvation protein A paralog; yjiX (CKO_03444): hypothetical protein; yjiA (CKO_03445): ATP-binding protein.
- yjjI-yjjW. Sites: CACTTCGATATACATCACAGTT at -75 (score 3.7); TAACGAGATCCACTTCAAATAA at -22 (score 4.4). Genes: yjjI (CKO_03411): hypothetical protein; yjjW (CKO_03412): predicted pyruvate formate lyase activating enzyme.
- yjtD. Sites: AGGTGTGATTCATTCTAAATTA at -222 (score 3.7); TATGTTGACATTGGTCACATTA at -53 (score 4.2). Genes: yjtD (CKO_03386): RNA methyltransferase, TrmH family, group 1.
- mlc. Site: AAaTGTGcagTAaATCACAcgg at -107 (score 3.6). Genes: mlc (CKO_01593): ROK family transcriptional regulatory protein.
- yohC. Site: TTATGCGCTGTACATAAAATAA at -81 (score 4). Genes: yohC (CKO_00659): hypothetical protein.
- yohJ-yohK. Site: TGATGTGATCGGTAGCACGTTT at -68 (score 4.6). Genes: yohJ (CKO_00648): LrgA family protein; yohK (CKO_00647): LrgB family protein.
- yqeF. Site: CTTTGTGATAAAACTCACCATT at -92 (score 4.6). Genes: yqeF (CKO_04222): Acetyl-CoA acetyltransferase (EC 2.3.1.9).
- yrdA. Sites: TCTTGTGAAGCGTTTCACTTTG at -221 (score 3.9); ATTTTTGATACCTGAAACACTT at -81 (score 3.8). Genes: yrdA (CKO_04691): carbonic anhydrase, family 3.
- igaA. Sites: TTGTGCGATATACAGCACGGTT at -290 (score 3.9); TTATGTAACGTAGTAAAAATTA at -238 (score 3.7). Genes: igaA (CKO_04821): IgaA: a membrane protein that prevents overactivation of the Rcs regulatory system.
- ytfQ-ytfR-ytfT-yjfF. Site: AGTTGTGATTAACCTTTTATTT at -130 (score 3.7). Genes: ytfQ (CKO_03603): Putative sugar ABC transport system, periplasmic binding protein YtfQ precursor; ytfR (CKO_03602): Putative sugar ABC transport system, ATP-binding protein YtfR (EC 3.6.3.17); ytfT (CKO_03601): Putative sugar ABC transport system, permease protein YtfT; yjfF (CKO_03600): Putative sugar ABC transport system, permease protein YjfF.
- guaB-guaA. Site: ACATGTGAGCGGGATCAAATTC at -165 (score 4.2). Genes: guaB (CKO_00279): inosine-5'-monophosphate dehydrogenase; guaA (CKO_00280): bifunctional GMP synthase/glutamine amidotransferase protein.
- rpoS. Site: TAATCTTATTATCATCAAACAC at -270 (score 3.3). Genes: rpoS (CKO_04101): RNA polymerase sigma factor RpoS.
- pdhR-aceE-aceF. Sites: ATTTGTGCATAGTTACATCTTT at -180 (score 3.2); AAACGTTATTTCTGTAATCTTG at -157 (score 3.1); TTCTGTAATCTTGTTAAAATGT at -148 (score 3.3); TTTACTGATTTCAATCAAAACC at -120 (score 3.2). Genes: pdhR (CKO_03260): Transcriptional repressor for pyruvate dehydrogenase complex; aceE (CKO_03259): Pyruvate dehydrogenase E1 component (EC 1.2.4.1); aceF (CKO_03258): Dihydrolipoamide acetyltransferase component of pyruvate dehydrogenase complex (EC 2.3.1.12).
- glgS. Site: AAGTGTGATGTCAGGCAACTGA at -118 (score 3.4). Genes: glgS (CKO_04437): glycogen synthesis protein GlgS.
- argC-argB-argH. Site: ATTTGTGAATAAAAATACATTA at -110 (score 4). Genes: argC (CKO_03036): N-acetyl-gamma-glutamyl-phosphate reductase (EC 1.2.1.38); argB (CKO_03035): Acetylglutamate kinase (EC 2.7.2.8); argH (CKO_03034): Argininosuccinate lyase (EC 4.3.2.1).
- adhE. Site: AAATTTGATCTGGATCACGCAA at -242 (score 4.9). Genes: adhE (CKO_01318): Alcohol dehydrogenase (EC 1.1.1.1); Acetaldehyde dehydrogenase (EC 1.2.1.10).
- caiF. Site: AAGCACGATTTCGCTCACACTA at -144 (score 3.8). Genes: caiF (CKO_03349): transcriptional activator for carnitine metabolism.
- hupB. Site: AATAGTGACCTCGCGCAAATAG at -214 (score 4). Genes: hupB (CKO_02720): HU, DNA-binding transcriptional regulator, beta subunit.
- gdhA. Site: TTTCTTGCTTACCGTCACACTG at -107 (score 3.4). Genes: gdhA (CKO_01789): NADP-specific glutamate dehydrogenase (EC 1.4.1.4).
- malI. Sites: TAGTGCGGCGCAAATCACATTA at -103 (score 4); ATAAGTGATTGATAAAACGTTT at -56 (score 3.9); AAACGTTTTATCTGTCACGTTA at -42 (score 3.6). Genes: malI (CKO_01626): Maltose regulon regulatory protein MalI (repressor for malXY).
- galS. Sites: GATAACGATCTGGATCACATTC at -157 (score 3.5); CCCTGTGACCTTACTCACGTAG at -106 (score 3.4). Genes: galS (CKO_00640): Mgl repressor and galactose ultrainduction factor GalS, HTH-type transcriptional regulator.
- sbmC. Site: GAGTGCGAGTCTGCTCACATAC at -219 (score 3.5). Genes: sbmC (CKO_00775): DNA gyrase inhibitor.
- csiE. Sites: TTCTGTGATGCTCGCCAGCATT at -105 (score 3.4); TTTAGCTATCCTTATCAAACAA at -42 (score 3.6). Genes: csiE (CKO_00245): Stationary phase inducible protein CsiE.
- ppdD-pulE. Site: TTTTTCGAGCGGCCTCGCAAAC at -146 (score 3.4). Genes: ppdD (CKO_03268): predicted major pilin subunit; pulE (CKO_03269): conserved protein with nucleoside triphosphate hydrolase domain.
- prpR. Site: AATTTTGTTTTTTCTTATAATT at -179 (score 3.4). Genes: prpR (CKO_02831): Propionate catabolism operon regulatory protein PrpR.
- metK. Site: CAACGAGAGTTGATTCAAAAAA at -199 (score 3.5). Genes: metK (CKO_04317): S-adenosylmethionine synthetase (EC 2.5.1.6).
- trg. Site: AAATGTGACAAACATTCCGATT at -108 (score 3.7). Genes: trg (CKO_01456): Methyl-accepting chemotaxis protein III (ribose and galactose chemoreceptor protein).
- lpdA. Site: AATTGTTAACAATTTTGTAAAA at -95 (score 3.3). Genes: lpdA (CKO_03256): Dihydrolipoamide dehydrogenase of pyruvate dehydrogenase complex (EC 1.8.1.4) @ Dihydrolipoamide dehydrogenase (EC 1.8.1.4).
- ubiG. Site: AACAATGACCGACATCGCATAA at -249 (score 3.8). Genes: ubiG (CKO_00542): 3-demethylubiquinone-9 3-methyltransferase (EC 2.1.1.64).
- serC-aroA. Site: TTGTGTGACGTAGCGCGCATTT at -171 (score 4.6). Genes: serC (CKO_02165): Phosphoserine aminotransferase (EC 2.6.1.52); aroA (CKO_02164): 5-Enolpyruvylshikimate-3-phosphate synthase (EC 2.5.1.19).
- csgD-csgE-csgF. Site: TTTTGTTACAAGTTTAACACTT at -207 (score 4.1). Genes: csgD (CKO_02029): DNA-binding transcriptional activator in two-component regulatory system; csgE (CKO_02030): hypothetical protein; csgF (CKO_02031): hypothetical protein.
- cyaA. Site: AGGTGTTAAATTGATCACGTTT at -174 (score 4). Genes: cyaA (CKO_00148): Adenylate cyclase (EC 4.6.1.1).
- tnaA-tnaB. Site: TTTTGTGATTTTTATCGCGGAT at -298 (score 4.7). Genes: tnaA (CKO_02849): Tryptophanase (EC 4.1.99.1); tnaB (CKO_02850): Low affinity tryptophan permease.
- uhpT. Site: TTACGTGACGGACTTCACCTTT at -152 (score 4.7). Genes: uhpT (CKO_00005): Hexose phosphate transport protein UhpT.
- aldB. Site: TATCGTGACCGCAGTCGTAAAG at -94 (score 3.6). Genes: aldB (CKO_05043): Aldehyde dehydrogenase B (EC 1.2.1.22).
- yhfA. Site: GAATGTGATGTCCTCTGCATAC at -187 (score 3.3). Genes: yhfA (CKO_04775): hypothetical protein.
- yiaJ. Site: GATCGTGAACTGAAACACACTT at -63 (score 3.8). Genes: yiaJ (CKO_05032): Hypothetical transcriptional regulator yiaJ, IclR family.
- ugpB-ugpA-ugpE-ugpC-ugpQ. Sites: TATTTTTCTGTCATTCGCGCAT at -185 (score 3.3); TCATGTTACCTCGCGAGCATAA at -162 (score 3.2). Genes: ugpB (CKO_04874): Glycerol-3-phosphate ABC transporter, periplasmic glycerol-3-phosphate-binding protein (TC 3.A.1.1.3); ugpA (CKO_04873): SN-glycerol-3-phosphate transport system permease protein UgpA (TC 3.A.1.1.3); ugpE (CKO_04872): SN-glycerol-3-phosphate transport system permease protein UgpE (TC 3.A.1.1.3); ugpC (CKO_04871): SN-glycerol-3-phosphate transport ATP-binding protein UgpC (TC 3.A.1.1.3); ugpQ (CKO_04870): Glycerophosphoryl diester phosphodiesterase (EC 3.1.4.46).
- gntT. Sites: TAACATGACCTGCCTCTCATAA at -236 (score 4.2); ATATGTTACCCGTATCATTCAT at -178 (score 3.8). Genes: gntT (CKO_04836): gluconate transporter.
- nirB-nirD. Site: GAATTTGATTTACATCAATAAG at -76 (score 3.4). Genes: nirB (CKO_04789): nitrite reductase (NAD(P)H) subunit; nirD (CKO_04790): nitrite reductase small subunit.
- ulaA-ulaB-ulaC. Sites: ATTTGCGTGGTGCGTCACAATT at -124 (score 3.9); TGTTGTGATTACTTTTGAAAAT at -87 (score 3.8). Genes: ulaA (CKO_03643): Ascorbate-specific PTS system, EIIC component; ulaB (CKO_03642): Ascorbate-specific PTS system, EIIB component (EC 2.7.1.69); ulaC (CKO_03641): Ascorbate-specific PTS system, EIIA component (EC 2.7.1.-).
- proP. Site: TTCTGTGACATAAATTACGCAG at -115 (score 3.7). Genes: proP (CKO_03376): L-Proline/Glycine betaine transporter ProP.
- aceB-aceA. Site: TATTTTTATTGTTATCAATAAG at -166 (score 3.3). Genes: aceB (CKO_03906): malate synthase A; aceA (CKO_03905): isocitrate lyase.
- hupA. Site: AAACGTGATTTAACGCCTGATT at -179 (score 3.4). Genes: hupA (CKO_02986): DNA-binding protein HU-alpha (HU-2).
- dcuB. Site: GACTGTGATCTATTTATCAAAA at -52 (score 3.9). Genes: dcuB (CKO_03748): C4-dicarboxylate transporter DcuB.
- mtlA-mtlD-mtlR. Sites: TTTTGTGATCAATATCACATCA at -203 (score 5.2); TCATGTGATCCAAATCACACAA at -159 (score 5); TTCAGTGCCAGATTTCGCACTA at -110 (score 3.4). Genes: mtlA (CKO_05054): PTS system, mannitol-specific IIC component (EC 2.7.1.69) / PTS system, mannitol-specific IIB component (EC 2.7.1.69) / PTS system, mannitol-specific IIA component (EC 2.7.1.69); mtlD (CKO_05055): Mannitol-1-phosphate 5-dehydrogenase (EC 1.1.1.17); mtlR (CKO_05056): Mannitol operon repressor.
